Organism: Homo sapiens
Source: GPCRdb, family

Members (33):
- ADGRA1, ADGRA2, ADGRA3, ADGRB1, ADGRB2, ADGRB3, ADGRD1, ADGRD2, ADGRE1, ADGRE2, ADGRE3, ADGRE4P, ADGRE5, ADGRF1, ADGRF2P, ADGRF3, ADGRF4, ADGRF5, ADGRG1, ADGRG2, ADGRG3, ADGRG4, ADGRG5, ADGRG6, ADGRG7, ADGRL1, ADGRL2, ADGRL3, ADGRL4, ADGRV1, CELSR1, CELSR2, CELSR3

Category: Adhesion receptors